Pathway figure: Alternative pathway
Paper: Update on hemolytic uremic syndrome: Diagnostic and therapeutic recommendations. Maurizio Salvadori, et al. World J Nephrol. 2013 Aug 6;2(3):56-76. PMC3832913, Figure 3
Possible Homo sapiens genes, matched automatically to the figure's text: CFI, CFH, THBD, C6, CS, CD59, C9

Caption: Alternative pathway. The alternative pathway is triggered by spontaneous activation of C3. Activation of this pathway leads to MAC formation which results in cell lysis (in red complement regulatory proteins; in black complement activating factors). CFH: Complement factor H; CFI: Complement factor I; DAF: Decay accelerating factor; MAC: Membrane attack complex; MCP: Membrane cofactor protein; THBD: Thrombomodulin.
